C1c-C5a:*-*:C1a+C8y+O1a-C1a+C8y+O5a
KEGG reaction class RC01377 (atom-type changes at the reaction centre, the different atoms and the matched atoms)

## Substrate-product pairs
4'-Hydroxyacetophenone / 1-(4'-Hydroxyphenyl)ethanol
Acetophenone / (S)-1-Phenylethanol
3-Hydroxyethylbacteriochlorophyllide a / Bacteriochlorophyllide a

## Reactions
1-(4'-Hydroxyphenyl)ethanol + NAD+ <=> 4'-Hydroxyacetophenone + NADH + H+ (R06891)
(S)-1-Phenylethanol + NAD+ <=> Acetophenone + NADH + H+ (R05352)
(S)-1-Phenylethanol + Oxygen + NADH + H+ <=> Acetophenone + NAD+ + 2 H2O (R05426)
3-Hydroxyethylbacteriochlorophyllide a + NAD+ <=> Bacteriochlorophyllide a + NADH + H+ (R09055)

## Pathways
Bisphenol degradation (rn00363)
Ethylbenzene degradation (rn00642)
Porphyrin metabolism (rn00860)
Biosynthesis of secondary metabolites (rn01110)
Microbial metabolism in diverse environments (rn01120)
Degradation of aromatic compounds (rn01220)

## Orthologs
bacteriochlorophyllide a dehydrogenase [EC:1.1.1.396] (K11337)
naphthalene 1,2-dioxygenase ferredoxin component (K14578)
naphthalene 1,2-dioxygenase subunit alpha [EC:1.14.12.12 1.14.12.23 1.14.12.24] (K14579)
naphthalene 1,2-dioxygenase subunit beta [EC:1.14.12.12 1.14.12.23 1.14.12.24] (K14580)
naphthalene 1,2-dioxygenase ferredoxin reductase component [EC:1.18.1.7] (K14581)
(S)-1-phenylethanol dehydrogenase [EC:1.1.1.311] (K14746)
